EC 6.1.1.15: proline--tRNA ligase (part 2 of 2)

Other names: proline translase; prolyl-tRNA synthetase
Class: Ligases (EC 6.-.-.-) > Forming carbon-oxygen bonds (EC 6.1.-.-) > Ligases forming aminoacyl-tRNA and related compounds (EC 6.1.1.-)
Reaction catalysed:
- tRNA(Pro) + L-proline + ATP = L-prolyl-tRNA(Pro) + AMP + diphosphate
Rhea reactions: tRNA(Pro) + L-proline + ATP = L-prolyl-tRNA(Pro) + AMP + diphosphate (RHEA:14305)

- Mesomycoplasma hyopneumoniae (strain 232) (Mycoplasma hyopneumoniae): proS (Q600Q7)
- Mesomycoplasma hyopneumoniae (strain 7448) (Mycoplasma hyopneumoniae): proS (Q4A7Y3)
- Mesomycoplasma hyopneumoniae (strain J / ATCC 25934 / NCTC 10110) (Mycoplasma hyopneumoniae): proS (Q4A9V2)
- Mesoplasma florum (strain ATCC 33453 / NBRC 100688 / NCTC 11704 / L1) (Acholeplasma florum): proS (Q6F0Y9)
- Mesorhizobium japonicum (strain LMG 29417 / CECT 9101 / MAFF 303099) (Mesorhizobium loti (strain MAFF 303099)): proS (Q98KS5)
- Metallosphaera sedula (strain ATCC 51363 / DSM 5348 / JCM 9185 / NBRC 15509 / TH2): proS (A4YI09)
- Methanobrevibacter smithii (strain ATCC 35061 / DSM 861 / OCM 144 / PS): proS (A5UJW4)
- Methanocaldococcus jannaschii (strain ATCC 43067 / DSM 2661 / JAL-1 / JCM 10045 / NBRC 100440) (Methanococcus jannaschii): proS (Q58635)
- Methanocella arvoryzae (strain DSM 22066 / NBRC 105507 / MRE50): proS (Q0W0C9)
- Methanococcoides burtonii (strain DSM 6242 / NBRC 107633 / OCM 468 / ACE-M): proS (Q12ZC6)
- Methanococcus aeolicus (strain ATCC BAA-1280 / DSM 17508 / OCM 812 / Nankai-3): proS (A6UTK4)
- Methanococcus maripaludis (strain C5 / ATCC BAA-1333): proS (A4FYA4)
- Methanococcus maripaludis (strain C6 / ATCC BAA-1332): proS (A9A787)
- Methanococcus maripaludis (strain C7 / ATCC BAA-1331): proS (A6VK03)
- Methanococcus maripaludis (strain DSM 14266 / JCM 13030 / NBRC 101832 / S2 / LL): proS (Q6LZD3)
- Methanococcus vannielii (strain ATCC 35089 / DSM 1224 / JCM 13029 / OCM 148 / SB): proS (A6USJ4)
- Methanocorpusculum labreanum (strain ATCC 43576 / DSM 4855 / Z): proS (A2ST96)
- Methanoculleus marisnigri (strain ATCC 35101 / DSM 1498 / JR1): proS (A3CX68)
- Methanopyrus kandleri (strain AV19 / DSM 6324 / JCM 9639 / NBRC 100938): proS (Q8TW09)
- Methanoregula boonei (strain DSM 21154 / JCM 14090 / 6A8): proS (A7I9R7)
- Methanosarcina acetivorans (strain ATCC 35395 / DSM 2834 / JCM 12185 / C2A): proS (Q8TJA2)
- Methanosarcina barkeri (strain Fusaro / DSM 804): proS (Q46G28)
- Methanosarcina mazei (strain ATCC BAA-159 / DSM 3647 / Goe1 / Go1 / JCM 11833 / OCM 88) (Methanosarcina frisia): proS (Q8PYZ1)
- Methanosphaera stadtmanae (strain ATCC 43021 / DSM 3091 / JCM 11832 / MCB-3): proS (Q2NFL1)
- Methanospirillum hungatei JF-1 (strain ATCC 27890 / DSM 864 / NBRC 100397 / JF-1): proS (Q2FLY5)
- Methanothermobacter thermautotrophicus (strain ATCC 29096 / DSM 1053 / JCM 10044 / NBRC 100330 / Delta H) (Methanobacterium thermoautotrophicum): proS (O26708)
- Methanothrix thermoacetophila (strain DSM 6194 / JCM 14653 / NBRC 101360 / PT) (Methanosaeta thermophila): proS (A0B9N3)
- Methylibium petroleiphilum (strain ATCC BAA-1232 / LMG 22953 / PM1): proS (A2SD40)
- Methylobacillus flagellatus (strain ATCC 51484 / DSM 6875 / VKM B-1610 / KT): proS (Q1H497)
- Methylobacterium nodulans (strain LMG 21967 / CNCM I-2342 / ORS 2060): proS (B8IUW4)
- Methylobacterium radiotolerans (strain ATCC 27329 / DSM 1819 / JCM 2831 / NBRC 15690 / NCIMB 10815 / 0-1): proS (B1LUL8)
- Methylobacterium sp. (strain 4-46): proS (B0ULM2)
- Methylocella silvestris (strain DSM 15510 / CIP 108128 / LMG 27833 / NCIMB 13906 / BL2): proS (B8EP84)
- Methylococcus capsulatus (strain ATCC 33009 / NCIMB 11132 / Bath): proS (Q606K3)
- Methylorubrum extorquens (strain CM4 / NCIMB 13688) (Methylobacterium extorquens): proS (B7KPK1)
- Methylorubrum extorquens (strain PA1) (Methylobacterium extorquens): proS (A9W1L5)
- Methylorubrum populi (strain ATCC BAA-705 / NCIMB 13946 / BJ001) (Methylobacterium populi): proS (B1ZA28)
- Micrococcus luteus (strain ATCC 4698 / DSM 20030 / JCM 1464 / CCM 169 / CCUG 5858 / IAM 1056 / NBRC 3333 / NCIMB 9278 / NCTC 2665 / VKM Ac-2230) (Micrococcus lysodeikticus): proS (C5C9S6)
- Microcystis aeruginosa (strain NIES-843 / IAM M-2473): proS (B0JTD7)
- Moorella thermoacetica (strain ATCC 39073 / JCM 9320): proS (Q2RJN1)
- Mus musculus (Mouse): Eprs1 (Q8CGC7), Pars2 (Q8CFI5)
- Mycobacterium avium (strain 104): proS (A0QIY9)
- Mycobacterium bovis (strain ATCC BAA-935 / AF2122/97): proS (Q7TXQ5)
- Mycobacterium bovis (strain BCG / Pasteur 1173P2): proS (A1KMI8)
- Mycobacterium leprae (strain Br4923): proS (B8ZRT2)
- Mycobacterium leprae (strain TN): proS (Q9Z5I7)
- Mycobacterium sp. (strain KMS): proS (A1UER2)
- Mycobacterium sp. (strain MCS): proS (Q1BAA0)
- Mycobacterium tuberculosis (strain ATCC 25618 / H37Rv): proS (P9WFT9)
- Mycobacterium tuberculosis (strain CDC 1551 / Oshkosh): proS (P9WFT8)
- Mycobacterium ulcerans (strain Agy99): proS (A0PQB8)
- Mycobacteroides abscessus (strain ATCC 19977 / DSM 44196 / CCUG 20993 / CIP 104536 / JCM 13569 / NCTC 13031 / TMC 1543 / L948) (Mycobacterium abscessus): proS (B1MD96)
- Mycolicibacterium paratuberculosis (strain ATCC BAA-968 / K-10) (Mycobacterium paratuberculosis): proS (Q73VU8)
- Mycolicibacterium smegmatis (strain ATCC 700084 / mc(2)155) (Mycobacterium smegmatis): proS (A0QVM0)
- Mycolicibacterium vanbaalenii (strain DSM 7251 / JCM 13017 / BCRC 16820 / KCTC 9966 / NRRL B-24157 / PYR-1) (Mycobacterium vanbaalenii): proS (A1T7H2)
- Mycoplasma capricolum subsp. capricolum (strain California kid / ATCC 27343 / NCTC 10154): proS (Q2SSG0)
- Mycoplasma mobile (strain ATCC 43663 / 163K / NCTC 11711) (Mesomycoplasma mobile): proS (Q6KIE6)
- Mycoplasma mycoides subsp. mycoides SC (strain CCUG 32753 / NCTC 10114 / PG1): proS (Q6MTR9)
- Mycoplasmoides gallisepticum (strain R(low / passage 15 / clone 2)) (Mycoplasma gallisepticum): proS (Q7NBP5)
- Mycoplasmoides genitalium (strain ATCC 33530 / DSM 19775 / NCTC 10195 / G37) (Mycoplasma genitalium): proS (P47525)
- Mycoplasmoides pneumoniae (strain ATCC 29342 / M129 / Subtype 1) (Mycoplasma pneumoniae): proS (P75382)
- Mycoplasmopsis pulmonis (strain UAB CTIP) (Mycoplasma pulmonis): proS (Q98R27)
- Mycoplasmopsis synoviae (strain 53) (Mycoplasma synoviae): proS (Q4A5S0)
- Myxococcus xanthus (strain DK1622): proS (Q1CXV1)
- Nanoarchaeum equitans (strain Kin4-M): proS (Q74ND5)
- Natranaerobius thermophilus (strain ATCC BAA-1301 / DSM 18059 / JW/NM-WN-LF): proS (B2A5T8)
- Natronomonas pharaonis (strain ATCC 35678 / DSM 2160 / CIP 103997 / JCM 8858 / NBRC 14720 / NCIMB 2260 / Gabara) (Halobacterium pharaonis): proS (Q3IS99)
- Nautilia profundicola (strain ATCC BAA-1463 / DSM 18972 / AmH): proS (B9LA07)
- Neisseria gonorrhoeae (strain ATCC 700825 / FA 1090): proS (Q5F938)
- Neisseria meningitidis serogroup A / serotype 4A (strain DSM 15465 / Z2491): proS (Q9JU09)
- Neisseria meningitidis serogroup B (strain ATCC BAA-335 / MC58): proS (Q9JZ14)
- Neisseria meningitidis serogroup C / serotype 2a (strain ATCC 700532 / DSM 15464 / FAM18): proS (A1KUG4)
- Nitratidesulfovibrio vulgaris (strain ATCC 29579 / DSM 644 / CCUG 34227 / NCIMB 8303 / VKM B-1760 / Hildenborough) (Desulfovibrio vulgaris): proS (Q72CD8)
- Nitratidesulfovibrio vulgaris (strain DP4) (Desulfovibrio vulgaris): proS (A1VE74)
- Nitratidesulfovibrio vulgaris (strain DSM 19637 / Miyazaki F) (Desulfovibrio vulgaris): proS (B8DNM5)
- Nitratiruptor sp. (strain SB155-2): proS (A6Q3S4)
- Nitrobacter hamburgensis (strain DSM 10229 / NCIMB 13809 / X14): proS (Q1QLA8)
- Nitrobacter winogradskyi (strain ATCC 25391 / DSM 10237 / CIP 104748 / NCIMB 11846 / Nb-255): proS (Q3SRG6)
- Nitrosococcus oceani (strain ATCC 19707 / BCRC 17464 / JCM 30415 / NCIMB 11848 / C-107): proS (Q3JCN7)
- Nitrosomonas europaea (strain ATCC 19718 / CIP 103999 / KCTC 2705 / NBRC 14298): proS (Q82UZ8)
- Nitrosomonas eutropha (strain DSM 101675 / C91 / Nm57): proS (Q0AGN2)
- Nitrosospira multiformis (strain ATCC 25196 / NCIMB 11849 / C 71): proS (Q2YBW3)
- Nocardia farcinica (strain IFM 10152): proS (Q5YSB9)
- Nocardioides sp. (strain ATCC BAA-499 / JS614): proS (A1SLL4)
- Nostoc punctiforme (strain ATCC 29133 / PCC 73102): proS (B2J707)
- Nostoc sp. (strain PCC 7120 / SAG 25.82 / UTEX 2576): proS (Q8YM83)
- Novosphingobium aromaticivorans (strain ATCC 700278 / DSM 12444 / CCUG 56034 / CIP 105152 / NBRC 16084 / F199): proS (Q2G6Y3)
- Oceanobacillus iheyensis (strain DSM 14371 / CIP 107618 / JCM 11309 / KCTC 3954 / HTE831): proS (Q8ESQ5)
- Oenococcus oeni (strain ATCC BAA-331 / PSU-1): proS (Q04F81)
- Oleidesulfovibrio alaskensis (strain ATCC BAA-1058 / DSM 17464 / G20) (Desulfovibrio alaskensis): proS (Q30Z93)
- Onion yellows phytoplasma (strain OY-M): proS (Q6YQX7)
- Paenarthrobacter aurescens (strain TC1): proS (A1R508)
- Parabacteroides distasonis (strain ATCC 8503 / DSM 20701 / CIP 104284 / JCM 5825 / NCTC 11152): proS (A6LAP3)
- Paraburkholderia phymatum (strain DSM 17167 / CIP 108236 / LMG 21445 / STM815) (Burkholderia phymatum): proS (B2JHD3)
- Paraburkholderia phytofirmans (strain DSM 17436 / LMG 22146 / PsJN) (Burkholderia phytofirmans): proS (B2SYU8)
- Paraburkholderia xenovorans (strain LB400): proS (Q13U19)
- Paracidovorax citrulli (strain AAC00-1) (Acidovorax citrulli): proS (A1TTD0)
- Paracoccus denitrificans (strain Pd 1222): proS (A1B1L0)
- Paramagnetospirillum magneticum (strain ATCC 700264 / AMB-1) (Magnetospirillum magneticum): proS (Q2W136)
- Parasynechococcus marenigrum (strain WH8102): proS (Q7U5D6)
- Parvibaculum lavamentivorans (strain DS-1 / DSM 13023 / NCIMB 13966): proS (A7HY28)
- Pasteurella multocida (strain Pm70): proS (Q9CL72)
- Pectobacterium atrosepticum (strain SCRI 1043 / ATCC BAA-672) (Erwinia carotovora subsp. atroseptica): proS (Q6D1B9)
- Pectobacterium carotovorum subsp. carotovorum (strain PC1): proS (C6DDF6)
- Pediococcus pentosaceus (strain ATCC 25745 / CCUG 21536 / LMG 10740 / 183-1w): proS (Q03FS9)
- Pelagibacter ubique (strain HTCC1062): proS (Q4FM73)
- Pelobacter propionicus (strain DSM 2379 / NBRC 103807 / OttBd1): proS (A1APU5)
- Pelodictyon phaeoclathratiforme (strain DSM 5477 / BU-1): proS (B4SG51)
- Pelotomaculum thermopropionicum (strain DSM 13744 / JCM 10971 / SI): proS (A5D2U6)
- Persephonella marina (strain DSM 14350 / EX-H1): proS (C0QTI8)
- Petrotoga mobilis (strain DSM 10674 / SJ95): proS (A9BGA8)
- Phenylobacterium zucineum (strain HLK1): proS (B4RBZ9)
- Phocaeicola vulgatus (strain ATCC 8482 / DSM 1447 / JCM 5826 / CCUG 4940 / NBRC 14291 / NCTC 11154) (Bacteroides vulgatus): proS (A6L5I2)
- Photobacterium profundum (strain SS9): proS (Q6LN48)
- Photorhabdus laumondii subsp. laumondii (strain DSM 15139 / CIP 105565 / TT01) (Photorhabdus luminescens subsp. laumondii): proS (Q7N8M7)
- Phytoplasma australiense: proS (B1VAN9)
- Picosynechococcus sp. (strain ATCC 27264 / PCC 7002 / PR-6) (Agmenellum quadruplicatum): proS (B1XP53)
- Picrophilus torridus (strain ATCC 700027 / DSM 9790 / JCM 10055 / NBRC 100828 / KAW 2/3): proS (Q6KZA3)
- Plasmodium falciparum (isolate 3D7): proRS (Q8I5R7)
- Polaromonas naphthalenivorans (strain CJ2): proS (A1VK86)
- Polaromonas sp. (strain JS666 / ATCC BAA-500): proS (Q12FA3)
- Polynucleobacter asymbioticus (strain DSM 18221 / CIP 109841 / QLW-P1DMWA-1) (Polynucleobacter necessarius subsp. asymbioticus): proS (A4SVA7)
- Polynucleobacter necessarius subsp. necessarius (strain STIR1): proS (B1XT38)
- Porphyromonas gingivalis (strain ATCC 33277 / DSM 20709 / CIP 103683 / JCM 12257 / NCTC 11834 / 2561): proS (B2RJG1)
- Porphyromonas gingivalis (strain ATCC BAA-308 / W83): proS (Q7MVS7)
- Prochlorococcus marinus (strain AS9601): proS (A2BPZ0)
- Prochlorococcus marinus (strain MIT 9211): proS (A9BED0)
- Prochlorococcus marinus (strain MIT 9215): proS (A8G3M4)
- Prochlorococcus marinus (strain MIT 9301): proS (A3PBN3)
- Prochlorococcus marinus (strain MIT 9303): proS (A2C7N5)
- Prochlorococcus marinus (strain MIT 9312): proS (Q31C25)
- Prochlorococcus marinus (strain MIT 9313): proS (Q7TUU4)
- Prochlorococcus marinus (strain MIT 9515): proS (A2BVH0)
- Prochlorococcus marinus (strain NATL1A): proS (A2C0W8)
- Prochlorococcus marinus (strain NATL2A): proS (Q46GR7)
- Prochlorococcus marinus (strain SARG / CCMP1375 / SS120): proS (Q7VD75)
- Prochlorococcus marinus subsp. pastoris (strain CCMP1986 / NIES-2087 / MED4): proS (Q7V2H0)
- Prosthecochloris aestuarii (strain DSM 271 / SK 413): proS (B4S9D5)
- Proteus mirabilis (strain HI4320): proS (B4F249)
- Protochlamydia amoebophila (strain UWE25): proS (Q6MBK1)
- Pseudoalteromonas atlantica (strain T6c / ATCC BAA-1087): proS (Q15WD6)
- Pseudoalteromonas translucida (strain TAC 125): proS (Q3IGT7)
- Pseudomonas aeruginosa (strain ATCC 15692 / DSM 22644 / CIP 104116 / JCM 14847 / LMG 12228 / 1C / PRS 101 / PAO1): proS (Q9I502)
- Pseudomonas aeruginosa (strain LESB58): proS (B7UXX6)
- Pseudomonas aeruginosa (strain UCBPP-PA14): proS (Q02IB8)
- Pseudomonas entomophila (strain DSM 28517 / CCUG 61470 / CECT 7985 / L48): proS (Q1I6D7)
- Pseudomonas fluorescens (strain ATCC BAA-477 / NRRL B-23932 / Pf-5): proS (Q4KH98)
- Pseudomonas fluorescens (strain Pf0-1): proS (Q3KH16)
- Pseudomonas paraeruginosa (strain DSM 24068 / PA7) (Pseudomonas aeruginosa (strain PA7)): proS (A6VA16)
- Pseudomonas putida (strain ATCC 47054 / DSM 6125 / CFBP 8728 / NCIMB 11950 / KT2440): proS (Q88NK2)
- Pseudomonas putida (strain ATCC 700007 / DSM 6899 / JCM 31910 / BCRC 17059 / LMG 24140 / F1): proS (A5VZT5)
- Pseudomonas putida (strain GB-1): proS (B0KTK4)
- Pseudomonas putida (strain W619): proS (B1JD82)
- Pseudomonas savastanoi pv. phaseolicola (strain 1448A / Race 6) (Pseudomonas syringae pv. phaseolicola (strain 1448A / Race 6)): proS (Q48FB4)
- Pseudomonas syringae pv. syringae (strain B728a): proS (Q4ZWM2)
- Pseudomonas syringae pv. tomato (strain ATCC BAA-871 / DC3000): proS (Q87Y24)
- Pseudothermotoga lettingae (strain ATCC BAA-301 / DSM 14385 / NBRC 107922 / TMO) (Thermotoga lettingae): proS (A8F3T2)
- Psychrobacter arcticus (strain DSM 17307 / VKM B-2377 / 273-4): proS (Q4FUL6)
- Psychrobacter cryohalolentis (strain ATCC BAA-1226 / DSM 17306 / VKM B-2378 / K5): proS (Q1QDK7)
- Psychrobacter sp. (strain PRwf-1): proS (A5WDG2)
- Psychromonas ingrahamii (strain DSM 17664 / CCUG 51855 / 37): proS (A1SZR1)
- Pyrobaculum aerophilum (strain ATCC 51768 / DSM 7523 / JCM 9630 / CIP 104966 / NBRC 100827 / IM2): proS (Q8ZVQ9)
- Pyrobaculum arsenaticum (strain DSM 13514 / JCM 11321 / PZ6): proS (A4WJ22)
- Pyrobaculum calidifontis (strain DSM 21063 / JCM 11548 / VA1): proS (A3MV50)
- Pyrobaculum islandicum (strain DSM 4184 / JCM 9189 / GEO3): proS (A1RSR6)
- Pyrobaculum neutrophilum (strain DSM 2338 / JCM 9278 / NBRC 100436 / V24Sta) (Thermoproteus neutrophilus): proS (B1Y963)
- Pyrococcus abyssi (strain GE5 / Orsay): proS (Q9V022)
- Pyrococcus furiosus (strain ATCC 43587 / DSM 3638 / JCM 8422 / Vc1): proS (Q8U1C4)
- Pyrococcus horikoshii (strain ATCC 700860 / DSM 12428 / JCM 9974 / NBRC 100139 / OT-3): proS (O58734)
- Ralstonia nicotianae (strain ATCC BAA-1114 / GMI1000) (Ralstonia solanacearum): proS (Q8XVL4)
- Ralstonia pickettii (strain 12J): proS (B2UCU9)
- Rattus norvegicus (Rat): Pars2 (Q5M7W7)
- Rhizobium etli (strain ATCC 51251 / DSM 11541 / JCM 21823 / NBRC 15573 / CFN 42): proS (Q2K9R4)
- Rhizobium etli (strain CIAT 652): proS (B3PW17)
- Rhizobium johnstonii (strain DSM 114642 / LMG 32736 / 3841) (Rhizobium leguminosarum bv. viciae): proS (Q1MIJ6)
- Rhizobium leguminosarum bv. trifolii (strain WSM2304): proS (B5ZYN2)
- Rhizobium meliloti (strain 1021) (Ensifer meliloti) (Sinorhizobium meliloti): proS (Q92QN2)
- Rhizorhabdus wittichii (strain DSM 6014 / CCUG 31198 / JCM 15750 / NBRC 105917 / EY 4224 / RW1) (Sphingomonas wittichii): proS (A5V8U0)
- Rhodococcus erythropolis (strain PR4 / NBRC 100887): proS (C0ZY88)
- Rhodococcus jostii (strain RHA1): proS1 (Q0S235), proS2 (Q0SAY4)
- Rhodococcus opacus (strain B4): proS (C1B2Z4)
- Rhodopirellula baltica (strain DSM 10527 / NCIMB 13988 / SH1): proS (Q7UGJ7)
- Rhodopseudomonas palustris (strain ATCC BAA-98 / CGA009): proS (Q6N5P6)
- Rhodopseudomonas palustris (strain BisA53): proS (Q07NK2)
- Rhodopseudomonas palustris (strain BisB18): proS (Q215F8)
- Rhodopseudomonas palustris (strain BisB5): proS (Q135Z6)
- Rhodopseudomonas palustris (strain HaA2): proS (Q2IWW0)
- Rhodopseudomonas palustris (strain TIE-1): proS (B3Q7L2)
- Rhodospirillum rubrum (strain ATCC 11170 / ATH 1.1.1 / DSM 467 / LMG 4362 / NCIMB 8255 / S1): proS (Q2RU19)
- Rickettsia africae (strain ESF-5): proS (C3PNA1)
- Rickettsia akari (strain Hartford): proS (A8GN90)
- Rickettsia bellii (strain OSU 85-389): proS (A8GU77)
- Rickettsia bellii (strain RML369-C): proS (Q1RIC9)
- Rickettsia canadensis (strain McKiel): proS (A8EZ51)
- Rickettsia conorii (strain ATCC VR-613 / Malish 7): proS (Q92I92)
- Rickettsia felis (strain ATCC VR-1525 / URRWXCal2) (Rickettsia azadi): proS (Q4ULX2)
- Rickettsia peacockii (strain Rustic): proS (C4K2D7)
- Rickettsia prowazekii (strain Madrid E): proS (Q9ZDE7)
- Rickettsia rickettsii (strain Iowa): proS (B0BXB9)
- Rickettsia rickettsii (strain Sheila Smith): proS (A8GRW1)
- Rickettsia typhi (strain ATCC VR-144 / Wilmington): proS (Q68WZ3)
- Rippkaea orientalis (strain PCC 8801 / RF-1) (Cyanothece sp. (strain PCC 8801)): proS (B7K1H5)
- Roseiflexus castenholzii (strain DSM 13941 / HLO8): proS (A7NKX0)
- Roseiflexus sp. (strain RS-1): proS (A5UU62)
- Roseobacter denitrificans (strain ATCC 33942 / OCh 114) (Erythrobacter sp. (strain OCh 114)) (Roseobacter denitrificans): proS (Q168E6)
- Rubrobacter xylanophilus (strain DSM 9941 / JCM 11954 / NBRC 16129 / PRD-1): proS (Q1AX25)
- Ruegeria pomeroyi (strain ATCC 700808 / DSM 15171 / DSS-3) (Silicibacter pomeroyi): proS (Q5LUD3)
- Ruegeria sp. (strain TM1040) (Silicibacter sp.): proS (Q1GFI1)
- Ruminiclostridium cellulolyticum (strain ATCC 35319 / DSM 5812 / JCM 6584 / H10) (Clostridium cellulolyticum): proS (B8I5R4)
- Ruthia magnifica subsp. Calyptogena magnifica: proS (A1AW17)
- Saccharolobus islandicus (strain L.S.2.15 / Lassen #1) (Sulfolobus islandicus): proS (C3MQL0)
- Saccharolobus islandicus (strain M.14.25 / Kamchatka #1) (Sulfolobus islandicus): proS (C3MW88)
- Saccharolobus islandicus (strain M.16.27) (Sulfolobus islandicus): proS (C3N6D0)
- Saccharolobus islandicus (strain M.16.4 / Kamchatka #3) (Sulfolobus islandicus): proS (C4KHU5)
- Saccharolobus islandicus (strain Y.G.57.14 / Yellowstone #1) (Sulfolobus islandicus): proS (C3NET8)
- Saccharolobus islandicus (strain Y.N.15.51 / Yellowstone #2) (Sulfolobus islandicus): proS (C3NGV6)
- Saccharolobus solfataricus (strain ATCC 35092 / DSM 1617 / JCM 11322 / P2) (Sulfolobus solfataricus): proS (Q9UWX2)
- Saccharomyces cerevisiae (strain ATCC 204508 / S288c) (Baker's yeast): AIM10 (P39965), YHR020W (P38708)
- Saccharophagus degradans (strain 2-40 / ATCC 43961 / DSM 17024): proS (Q21MA8)
- Salinibacter ruber (strain DSM 13855 / M31): proS (Q2RZJ2)
- Salinispora arenicola (strain CNS-205): proS (A8LYE7)
- Salinispora tropica (strain ATCC BAA-916 / DSM 44818 / JCM 13857 / NBRC 105044 / CNB-440): proS (A4X5V6)
- Salmonella agona (strain SL483): proS (B5F8V6)
- Salmonella arizonae (strain ATCC BAA-731 / CDC346-86 / RSK2980): proS (A9MPG5)
- Salmonella choleraesuis (strain SC-B67): proS (Q57T14)
- Salmonella dublin (strain CT_02021853): proS (B5FJ42)
- Salmonella enteritidis PT4 (strain P125109): proS (B5R434)
- Salmonella gallinarum (strain 287/91 / NCTC 13346): proS (B5R5J8)
- Salmonella heidelberg (strain SL476): proS (B4TK70)
- Salmonella newport (strain SL254): proS (B4SV24)
- Salmonella paratyphi A (strain AKU_12601): proS (B5BAQ2)
- Salmonella paratyphi A (strain ATCC 9150 / SARB42): proS (Q5PD80)
- Salmonella paratyphi B (strain ATCC BAA-1250 / SPB7): proS (A9N0U7)
- Salmonella paratyphi C (strain RKS4594): proS (C0Q6L7)
- Salmonella schwarzengrund (strain CVM19633): proS (B4TYF5)
- Salmonella typhi: proS (Q8XEY9)
- Salmonella typhimurium (strain LT2 / SGSC1412 / ATCC 700720): proS (Q7CR62)
- Schizosaccharomyces pombe (strain 972 / ATCC 24843) (Fission yeast): prs1 (O60155), SPBC24C6.03 (O74765)
- Serratia proteamaculans (strain 568): proS (A8GIB4)
- Shewanella amazonensis (strain ATCC BAA-1098 / SB2B): proS (A1S4R2)
- Shewanella baltica (strain OS155 / ATCC BAA-1091): proS (A3D6H7)
- Shewanella baltica (strain OS185): proS (A6WQB8)
- Shewanella baltica (strain OS195): proS (A9KVR8)
- Shewanella baltica (strain OS223): proS (B8EDD0)
- Shewanella denitrificans (strain OS217 / ATCC BAA-1090 / DSM 15013): proS (Q12L53)
- Shewanella frigidimarina (strain NCIMB 400): proS (Q07ZH1)
- Shewanella halifaxensis (strain HAW-EB4): proS (B0TNJ5)
- Shewanella loihica (strain ATCC BAA-1088 / PV-4): proS (A3QG64)
- Shewanella oneidensis (strain ATCC 700550 / JCM 31522 / CIP 106686 / LMG 19005 / NCIMB 14063 / MR-1): proS (Q8ECI8)
- Shewanella pealeana (strain ATCC 700345 / ANG-SQ1): proS (A8H6J5)
- Shewanella putrefaciens (strain CN-32 / ATCC BAA-453): proS (A4Y8F6)
- Shewanella sp. (strain ANA-3): proS (A0KV13)
- Shewanella sp. (strain MR-4): proS (Q0HKJ4)
- Shewanella sp. (strain MR-7): proS (Q0HWU6)
- Shewanella sp. (strain W3-18-1): proS (A1RI33)
- Shewanella woodyi (strain ATCC 51908 / MS32): proS (B1KNR3)
- Shigella boydii serotype 18 (strain CDC 3083-94 / BS512): proS (B2U338)
- Shigella boydii serotype 4 (strain Sb227): proS (Q325U6)
- Shigella dysenteriae serotype 1 (strain Sd197): proS (Q32JR3)
- Shigella flexneri: proS (Q83MC8)
- Shigella flexneri serotype 5b (strain 8401): proS (Q0T815)
- Shigella sonnei (strain Ss046): proS (Q3Z5G3)
- Shouchella clausii (strain KSM-K16) (Alkalihalobacillus clausii): proS (Q5WFT6)
- Sinorhizobium medicae (strain WSM419) (Ensifer medicae): proS (A6U7Z3)
- Sodalis glossinidius (strain morsitans): proS (Q2NRN0)
- Solibacter usitatus (strain Ellin6076): proS (Q027I0)
- Solidesulfovibrio magneticus (strain ATCC 700980 / DSM 13731 / RS-1) (Desulfovibrio magneticus): proS (C4XTD0)
- Sphingomonas elodea: proS (Q7X2P1)
- Sphingopyxis alaskensis (strain DSM 13593 / LMG 18877 / RB2256) (Sphingomonas alaskensis): proS (Q1GTS7)
- Staphylococcus aureus (strain COL): proS (Q5HGG8)
- Staphylococcus aureus (strain JH1): proS (A6U182)
- Staphylococcus aureus (strain JH9): proS (A5ISE7)
- Staphylococcus aureus (strain MRSA252): proS (Q6GHH2)
- Staphylococcus aureus (strain MSSA476): proS (Q6G9V0)
- Staphylococcus aureus (strain MW2): proS (Q7A120)
- Staphylococcus aureus (strain Mu3 / ATCC 700698): proS (A7X1P3)
- Staphylococcus aureus (strain Mu50 / ATCC 700699): proS (Q99UK9)
- Staphylococcus aureus (strain N315): proS (Q7A5Y3)
- Staphylococcus aureus (strain NCTC 8325 / PS 47): proS (Q2G1Z4)
- Staphylococcus aureus (strain Newman): proS (A6QGG3)
- Staphylococcus aureus (strain USA300 / TCH1516): proS (A8Z3U3)
- Staphylococcus aureus (strain USA300): proS (Q2FHH5)
- Staphylococcus aureus (strain bovine RF122 / ET3-1): proS (Q2YXK5)
- Staphylococcus epidermidis (strain ATCC 12228 / FDA PCI 1200): proS (Q8CST7)
- Staphylococcus epidermidis (strain ATCC 35984 / DSM 28319 / BCRC 17069 / CCUG 31568 / BM 3577 / RP62A): proS (Q5HPS8)
- Staphylococcus haemolyticus (strain JCSC1435): proS (Q4L5W5)
- Staphylococcus saprophyticus subsp. saprophyticus (strain ATCC 15305 / DSM 20229 / NCIMB 8711 / NCTC 7292 / S-41): proS (Q49X48)
- Stenotrophomonas maltophilia (strain K279a): proS (B2FMR5)
- Stenotrophomonas maltophilia (strain R551-3): proS (B4SJ64)
- Streptococcus agalactiae serotype III (strain NEM316): proS (Q8E362)
- Streptococcus agalactiae serotype Ia (strain ATCC 27591 / A909 / CDC SS700): proS (Q3JZ37)
- Streptococcus agalactiae serotype V (strain ATCC BAA-611 / 2603 V/R): proS (Q8DXD8)
- Streptococcus equi subsp. equi (strain 4047): proS (C0M9E6)
- Streptococcus equi subsp. zooepidemicus (strain H70): proS (C0MFA1)
- Streptococcus gordonii (strain Challis / ATCC 35105 / BCRC 15272 / CH1 / DL1 / V288): proS (A8AZA7)
- Streptococcus mutans serotype c (strain ATCC 700610 / UA159): proS (Q8DSJ9)
- Streptococcus pneumoniae (strain 70585): proS (C1CB39)
- Streptococcus pneumoniae (strain ATCC 700669 / Spain 23F-1): proS (B8ZKT3)
- Streptococcus pneumoniae (strain ATCC BAA-255 / R6): proS (Q8DRB0)
- Streptococcus pneumoniae (strain CGSP14): proS (B2ISI9)
- Streptococcus pneumoniae (strain Hungary19A-6): proS (B1I8Z1)
- Streptococcus pneumoniae (strain JJA): proS (C1CC55)
- Streptococcus pneumoniae (strain P1031): proS (C1CIE5)
- Streptococcus pneumoniae (strain Taiwan19F-14): proS (C1CPD8)
- Streptococcus pneumoniae serotype 19F (strain G54): proS (B5E6T8)
- Streptococcus pneumoniae serotype 2 (strain D39 / NCTC 7466): proS (Q04MI4)
- Streptococcus pneumoniae serotype 4 (strain ATCC BAA-334 / TIGR4): proS (Q97SR1)
- Streptococcus pyogenes serotype M1: proS (Q99XY4)
- Streptococcus pyogenes serotype M12 (strain MGAS2096): proS (Q1J9R3)
- Streptococcus pyogenes serotype M12 (strain MGAS9429): proS (Q1JJW2)
- Streptococcus pyogenes serotype M18 (strain MGAS8232): proS (Q8NZB4)
- Streptococcus pyogenes serotype M2 (strain MGAS10270): proS (Q1JEV3)
- Streptococcus pyogenes serotype M28 (strain MGAS6180): proS (Q48R89)
- Streptococcus pyogenes serotype M3 (strain ATCC BAA-595 / MGAS315): proS (P0DG54)
- Streptococcus pyogenes serotype M3 (strain SSI-1): proS (P0DG55)
- Streptococcus pyogenes serotype M4 (strain MGAS10750): proS (Q1J4L9)
- Streptococcus pyogenes serotype M49 (strain NZ131): proS (B5XIL5)
- Streptococcus pyogenes serotype M5 (strain Manfredo): proS (A2RGI4)
- Streptococcus pyogenes serotype M6 (strain ATCC BAA-946 / MGAS10394): proS (Q5X9U7)
- Streptococcus sanguinis (strain SK36): proS (A3CQI5)
- Streptococcus suis (strain 05ZYH33): proS (A4VXT8)
- Streptococcus suis (strain 98HAH33): proS (A4W435)
- Streptococcus thermophilus (strain ATCC BAA-250 / LMG 18311): proS (Q5M674)
- Streptococcus thermophilus (strain ATCC BAA-491 / LMD-9): proS (Q03MK9)
- Streptococcus thermophilus (strain CNRZ 1066): proS (Q5M1N3)
- Streptococcus uberis (strain ATCC BAA-854 / 0140J): proS (B9DTD1)
- Streptomyces avermitilis (strain ATCC 31267 / DSM 46492 / JCM 5070 / NBRC 14893 / NCIMB 12804 / NRRL 8165 / MA-4680): proS1 (Q82K46), proS2 (Q82JV8)
- Streptomyces coelicolor (strain ATCC BAA-471 / A3(2) / M145): proS (Q9KYR6)
- Streptomyces griseus subsp. griseus (strain JCM 4626 / CBS 651.72 / NBRC 13350 / KCC S-0626 / ISP 5235): proS (B1VYP2)
- Stutzerimonas stutzeri (strain A1501) (Pseudomonas stutzeri): proS (A4VNB4)
- Sulfolobus acidocaldarius (strain ATCC 33909 / DSM 639 / JCM 8929 / NBRC 15157 / NCIMB 11770): proS (Q4J8L4)
- Sulfurihydrogenibium sp. (strain YO3AOP1): proS (B2V6W5)
- Sulfurimonas denitrificans (strain ATCC 33889 / DSM 1251) (Thiomicrospira denitrificans (strain ATCC 33889 / DSM 1251)): proS (Q30S93)
- Sulfurisphaera tokodaii (strain DSM 16993 / JCM 10545 / NBRC 100140 / 7) (Sulfolobus tokodaii): proS (Q971B5)
- Sulfurovum sp. (strain NBC37-1): proS (A6Q7Y7)
- Symbiobacterium thermophilum (strain DSM 24528 / JCM 14929 / IAM 14863 / T): proS (Q67PA6)
- Synechococcus elongatus (strain ATCC 33912 / PCC 7942 / FACHB-805) (Anacystis nidulans R2): proS (Q31LT0)
- Synechococcus sp. (strain ATCC 27144 / PCC 6301 / SAUG 1402/1) (Anacystis nidulans): proS (Q5N044)
- Synechococcus sp. (strain CC9311): proS (Q0I8J8)
- Synechococcus sp. (strain CC9605): proS (Q3ALR5)
- Synechococcus sp. (strain CC9902): proS (Q3AWR9)
- Synechococcus sp. (strain JA-2-3B'a(2-13)) (Cyanobacteria bacterium Yellowstone B-Prime): proS (Q2JMD8)
- Synechococcus sp. (strain JA-3-3Ab) (Cyanobacteria bacterium Yellowstone A-Prime): proS (Q2JSB6)
- Synechococcus sp. (strain RCC307): proS (A5GSC0)
- Synechococcus sp. (strain WH7803): proS (A5GJD3)
- Synechocystis sp. (strain ATCC 27184 / PCC 6803 / Kazusa): proS (P73942)
- Syntrophobacter fumaroxidans (strain DSM 10017 / MPOB): proS (A0LHQ7)
- Syntrophomonas wolfei subsp. wolfei (strain DSM 2245B / Goettingen): proS (Q0AYJ4)
- Syntrophotalea carbinolica (strain DSM 2380 / NBRC 103641 / GraBd1) (Pelobacter carbinolicus): proS (Q3A6R6)
- Syntrophus aciditrophicus (strain SB): proS (Q2LTR7)
- Teredinibacter turnerae (strain ATCC 39867 / T7901): proS (C5BPN9)
- Thermoanaerobacter pseudethanolicus (strain ATCC 33223 / 39E) (Clostridium thermohydrosulfuricum): proS (B0KCH5)
- Thermoanaerobacter sp. (strain X514): proS (B0K5F2)
- Thermobifida fusca (strain YX): proS (Q47RV7)
- Thermococcus kodakarensis (strain ATCC BAA-918 / JCM 12380 / KOD1) (Pyrococcus kodakaraensis (strain KOD1)): proS (Q5JF49)
- Thermodesulfovibrio yellowstonii (strain ATCC 51303 / DSM 11347 / YP87): proS (B5YKW0)
- Thermofilum pendens (strain DSM 2475 / Hrk 5): proS (A1RYD8)
- Thermoplasma acidophilum (strain ATCC 25905 / DSM 1728 / JCM 9062 / NBRC 15155 / AMRC-C165): proS (Q9HJN0)
- Thermoplasma volcanium (strain ATCC 51530 / DSM 4299 / JCM 9571 / NBRC 15438 / GSS1): proS (Q979Q5)
- Thermosipho africanus (strain TCF52B): proS (B7IFB6)
- Thermosipho melanesiensis (strain DSM 12029 / CIP 104789 / BI429): proS (A6LJ40)
- Thermosynechococcus vestitus (strain NIES-2133 / IAM M-273 / BP-1): proS (Q8DKT0)
- Thermotoga maritima (strain ATCC 43589 / DSM 3109 / JCM 10099 / NBRC 100826 / MSB8): proS (Q9WYY4)
- Thermotoga neapolitana (strain ATCC 49049 / DSM 4359 / NBRC 107923 / NS-E): proS (B9KBD7)
- Thermotoga petrophila (strain ATCC BAA-488 / DSM 13995 / JCM 10881 / RKU-1): proS (A5IJQ9)
- Thermotoga sp. (strain RQ2): proS (B1L8Y1)
- Thermus thermophilus (strain ATCC 27634 / DSM 579 / HB8): proS (Q5SM28)
- Thermus thermophilus (strain ATCC BAA-163 / DSM 7039 / HB27): proS (Q72GF9)
- Thioalkalivibrio sulfidiphilus (strain HL-EbGR7): proS (B8GPP4)
- Thiobacillus denitrificans (strain ATCC 25259 / T1): proS (Q3SH24)
- Tolumonas auensis (strain DSM 9187 / NBRC 110442 / TA 4): proS (C4LBX6)
- Treponema denticola (strain ATCC 35405 / DSM 14222 / CIP 103919 / JCM 8153 / KCTC 15104): proS (Q73KJ8)
- Treponema pallidum (strain DSM 117211 / Nichols): proS (O83195)
- Treponema pallidum subsp. pallidum (strain SS14): proS (B2S2A7)
- Trichlorobacter lovleyi (strain ATCC BAA-1151 / DSM 17278 / SZ) (Geobacter lovleyi): proS (B3E1X5)
- Trichodesmium erythraeum (strain IMS101): proS (Q116D3)
- Trichormus variabilis (strain ATCC 29413 / PCC 7937) (Anabaena variabilis): proS (Q3MAQ7)
- Tropheryma whipplei (strain TW08/27) (Whipple's bacillus): proS (Q83HI1)
- Tropheryma whipplei (strain Twist) (Whipple's bacillus): proS (Q83GR4)
- Trypanosoma brucei brucei (strain 927/4 GUTat10.1): Tb10.389.0630 (Q388V7)
- Ureaplasma parvum serovar 3 (strain ATCC 27815 / 27 / NCTC 11736): proS (B1AJ93)
- Ureaplasma parvum serovar 3 (strain ATCC 700970): proS (Q9PQ38)
- Ureaplasma urealyticum serovar 10 (strain ATCC 33699 / Western): proS (B5ZBT9)
- Variovorax paradoxus (strain S110): proS (C5CXW9)
- Verminephrobacter eiseniae (strain EF01-2): proS (A1WKI1)
- Vesicomyosocius okutanii subsp. Calyptogena okutanii (strain HA): proS (A5CX68)
- Vibrio atlanticus (strain LGP32) (Vibrio splendidus (strain Mel32)): proS (B7VIT2)
- Vibrio campbellii (strain ATCC BAA-1116): proS (A7N1W0)
- Vibrio cholerae serotype O1 (strain ATCC 39315 / El Tor Inaba N16961): proS (Q9KTM7)
- Vibrio cholerae serotype O1 (strain ATCC 39541 / Classical Ogawa 395 / O395): proS (A5F340)
- Vibrio cholerae serotype O1 (strain M66-2): proS (C3LTC5)
- Vibrio parahaemolyticus serotype O3:K6 (strain RIMD 2210633): proS (Q87MC3)
- Vibrio vulnificus (strain CMCP6): proS (Q8DBH9)
- Vibrio vulnificus (strain YJ016): proS (Q7MIE5)
- Wigglesworthia glossinidia brevipalpis: proS (Q8D1V9)
- Wolbachia pipientis wMel: proS (Q73GW6)
- Wolbachia sp. subsp. Brugia malayi (strain TRS): proS (Q5GTK5)
- Wolbachia sp. subsp. Drosophila simulans (strain wRi): proS (C0R3N5)
- Wolinella succinogenes (strain ATCC 29543 / DSM 1740 / CCUG 13145 / JCM 31913 / LMG 7466 / NCTC 11488 / FDC 602W) (Vibrio succinogenes): proS (Q7M8L1)
- Xanthobacter versatilis: proS (A7INT8)
- Xanthomonas campestris pv. campestris (strain 8004): proS (Q4UQN5)
- Xanthomonas campestris pv. campestris (strain ATCC 33913 / DSM 3586 / NCPPB 528 / LMG 568 / P 25): proS (Q8PCS4)
- Xanthomonas campestris pv. campestris (strain B100): proS (B0RVJ2)
- Xanthomonas citri pv. citri (strain 306): proS (Q8PGP9)
- Xanthomonas euvesicatoria pv. vesicatoria (strain 85-10) (Xanthomonas campestris pv. vesicatoria): proS (Q3BP90)
- Xanthomonas oryzae pv. oryzae (strain KACC10331 / KXO85): proS (Q5H4Q7)
- Xanthomonas oryzae pv. oryzae (strain MAFF 311018): proS (Q2P7I5)
- Xanthomonas oryzae pv. oryzae (strain PXO99A): proS (B2SPG9)
- Xylella fastidiosa (strain 9a5c): proS (Q9PG57)
- Xylella fastidiosa (strain M12): proS (B0U4A7)
- Xylella fastidiosa (strain M23): proS (B2I7W6)
- Xylella fastidiosa (strain Temecula1 / ATCC 700964): proS (Q87B25)
- Yersinia enterocolitica serotype O:8 / biotype 1B (strain NCTC 13174 / 8081): proS (A1JP53)
- Yersinia pestis: proS (Q7CH25)
- Yersinia pestis (strain Pestoides F): proS (A4TL66)
- Yersinia pestis bv. Antiqua (strain Angola): proS (A9R371)
- Yersinia pestis bv. Antiqua (strain Antiqua): proS (Q1CAK9)
- Yersinia pestis bv. Antiqua (strain Nepal516): proS (Q1CFH2)
- Yersinia pseudotuberculosis serotype I (strain IP32953): proS (Q667L4)
- Yersinia pseudotuberculosis serotype IB (strain PB1/+): proS (B2JZ09)
- Yersinia pseudotuberculosis serotype O:1b (strain IP 31758): proS (A7FFJ4)
- Yersinia pseudotuberculosis serotype O:3 (strain YPIII): proS (B1JQI5)
- Zymomonas mobilis subsp. mobilis (strain ATCC 10988 / DSM 424 / LMG 404 / NCIMB 8938 / NRRL B-806 / ZM1): proS (F8DT95)
- Zymomonas mobilis subsp. mobilis (strain ATCC 31821 / ZM4 / CP4): proS (P0DJA8)
